Possible Homo sapiens genes, matched automatically to the figure's text: EGF, EGFR, GRB2

Caption: This schematic shows the major steps in EGFR signaling. At the top of the pathway ligand binds to the receptor and induces receptor dimerization and activation. The signal is then transduced through a series of adaptor proteins SHC, GRB2, and SOS, which in turn activates the MAPK cascade RAF, MEK and ERK. There are two negative feedback loops: internalization and degradation of the receptor complex, and ERK deactivation of SOS.
Paper: Stimulus Design for Model Selection and Validation in Cell Signaling . Joshua F Apgar, et al. PLoS Comput Biol. 2008 Feb;4(2):e30. PMC2323406, F4
Pathway figure: Stimulus Design for Model Selection and Validation in Cell Signaling
